uncharacterized protein
KEGG ortholog K07045

[Functional classification]
* KEGG Orthology (KO) > Not Included in Pathway or Brite > Poorly characterized > Function unknown

[Genes in model organisms]
* Mycobacterium tuberculosis H37Rv: Rv1879, Rv2303c, Rv3510c

[Cross-references]
* COG: COG2159
